MNXR171680: reaction in the MetaNetX namespace

Reaction: [thioredoxin]-dithiol + [DsbD protein]-disulfide = [thioredoxin]-disulfide + [DsbD protein]-dithiol
Not balanced or not checked.
Compounds:
- [thioredoxin]-dithiol (MNXM1090213; rheaG:10698)
- [DsbD protein]-disulfide (MNXM1091184; rheaG:15889)
- [thioredoxin]-disulfide (MNXM1090214; rheaG:10700)
- [DsbD protein]-dithiol (MNXM1091183; rheaG:15888)

The same reaction in each source database:
- Rhea 61596: [DsbD protein]-dithiol + [thioredoxin]-disulfide = [DsbD protein]-disulfide + [thioredoxin]-dithiol
